MNXR149569: dTDP-3-amino-3,4,6-trideoxy-D-glucose:2-oxoglutarate aminotransferase

Reaction: dTDP-3-dehydro-4,6-dideoxy-alpha-D-glucose (MNXM1101297) + L-glutamate (MNXM741173) = 2-oxoglutarate (MNXM1368744) + dTDP-3-amino-3,4,6-trideoxy-alpha-D-glucose (MNXM734115)
Mass and charge balanced.
Compounds:
- dTDP-3-dehydro-4,6-dideoxy-alpha-D-glucose (MNXM1101297; chebi:76280), C16H22N2O14P2, charge -2, SMILES CC1=CN([C@H]2C[C@H](O)[C@@H](COP(=O)([O-])OP(=O)([O-])O[C@H]3O[C@H](C)CC(=O)[C@H]3O)O2)C(=O)NC1=O
- L-glutamate (MNXM741173; chebi:29985), C5H8NO4, charge -1, SMILES [NH3+][C@@H](CCC(=O)[O-])C(=O)[O-]
- 2-oxoglutarate (MNXM1368744; chebi:16810), C5H4O5, charge -2, SMILES O=C([O-])CCC(=O)C(=O)[O-]
- dTDP-3-amino-3,4,6-trideoxy-alpha-D-glucose (MNXM734115; chebi:63262), C16H26N3O13P2, charge -1, SMILES CC1=CN([C@H]2C[C@H](O)[C@@H](COP(=O)([O-])OP(=O)([O-])O[C@H]3O[C@H](C)C[C@H]([NH3+])[C@H]3O)O2)C(=O)NC1=O
EC numbers: 2.6.1.-; 2.6.1.106 (dTDP-3-amino-3,4,6-trideoxy-alpha-D-glucose transaminase)

The same reaction in each source database:
- KEGG R06426 (dTDP-3-amino-3,4,6-trideoxy-D-glucose:2-oxoglutarate aminotransferase): dTDP-3-oxo-4,6-dideoxy-D-glucose + L-Glutamate <=> dTDP-3-amino-3,4,6-trideoxy-D-glucose + 2-Oxoglutarate
- MetaCyc RXN-12768: dTDP-3-amino-3,4,6-trideoxy-alpha-D-glucopyranose + 2-oxoglutarate <=> dTDP-3-dehydro-4,6-deoxy-alpha-D-glucose + L-glutamate
- Rhea 39907: dTDP-3-amino-3,4,6-trideoxy-alpha-D-glucose + 2-oxoglutarate = dTDP-3-dehydro-4,6-dideoxy-alpha-D-glucose + L-glutamate
- ModelSEED rxn23168 (dTDP-3-oxo-3,4,6-trideoxy-alpha-D-glucopyranose transaminase; RXN-12768.c): 2-Oxoglutarate + dTDP-3-amino-3,4,6-trideoxy-alpha-D-glucopyranose = L-Glutamate + dTDP-3-oxo-3,4,6-trideoxy-alpha-D-glucopyranose
- ModelSEED rxn39718 (dTDP-3-amino-3,4,6-trideoxy-D-glucose:2-oxoglutarate aminotransferase): L-Glutamate + dTDP-3-oxo-4,6-dideoxy-alpha-D-glucose = 2-Oxoglutarate + dTDP-3-amino-3,4,6-trideoxy-alpha-D-glucose
